EC 2.4.1.22, lactose synthase (SABIO-RK enzyme)
Other names: UDP-galactose:D-glucose 4-beta-D-galactosyltransferase; UDP-galactose---glucose galactosyltransferase; N-acetyllactosamine synthase; uridine diphosphogalactose-glucose galactosyltransferase; lactose synthetase; UDP-galactose:D-glucose 4-beta-D-galactotransferase
Class: Transferases > Glycosyltransferases > Hexosyltransferases

Reactions measured:
- D-Glucose + UDPgalactose <-> alpha-Lactose + UDP
- UDP-D-galactose + D-Glucose <-> alpha-Lactose + UDP